pronaphthomycin (cpd45780) in ModelSEED biochemistry

formula C40H49NO10, charge 0, mass 703.828; SMILES C/C1=C/C=C\C=C\[C@H](C)[C@@H](O)CC(=O)/C(C)=C/C[C@H](O)/C=C/[C@H](C)[C@H](O)[C@@H](C)/C=C(\C)C(=O)C2=C(O)C(C)C(O)C3=C2C(=O)C=C(NC1=O)C3=O; InChIKey PSNWZDLWAQOJPU-AOWOKWRISA-N

MetaCyc CPD-21923

Formed in:
- H+ + a tetradecaketide-[naphthomycin-PKS] <=> Polyketide-ACP-Proteins + pronaphthomycin (rxn58159)
Consumed in:
- pronaphthomycin => H2O + H+ + naphthomycin E (rxn59618)